Relations of Homo sapiens SPIRE2 in Comparative Toxicogenomics Database, through Pathway Commons
This database curates links between chemicals and genes. Its gene-to-gene pairs are inferred by rule, often only because both genes are linked to the same chemical, so the cited papers may not show a direct effect.

SPIRE2 has its expression controlled by ESR2 [PMID 20404318].
SPIRE2 is affected by 17beta-estradiol [PMID 20404318, 31614463, 32622090]; Aflatoxin B2 alpha [PMID 30157460]; Arsenic [PMID 25304211]; FR900359 [PMID 37730182]; N(alpha)-methyl-L-tryptophan [PMID 31054353]; Nor-9-carboxy-delta9-THC [PMID 30521419]; Resveratrol [PMID 23557933]; aflatoxin B1 [PMID 27153756, 30157460]; aristolochic acid A [PMID 33212167]; benzo[a]pyrene [PMID 27901495, 30157460]; benzo[e]pyrene [PMID 30157460]; caffeine [PMID 35688186]; clothianidin [PMID 29044138]; coumestrol [PMID 19167446]; cyclosporin A [PMID 25562108, 27989131]; methapyrilene [PMID 30157460]; paracetamol [PMID 29067470, 33387578]; quercetin [PMID 35688186]; sunitinib [PMID 31533062]; valproic acid [PMID 29154799].